Multiple regulation pathways and pivotal biological functions of STAT3 in cancer
Multiple regulation pathways and pivotal biological functions of STAT3 in cancer. Jie Yuan, et al. Sci Rep. 2015;5:17663. PMC4668392, F1

Cytokine receptors, especially receptors for IL-6 family cytokines, are the most well-known traditional activators of STAT3. Receptor tyrosine kinases, non-Receptor tyrosine kinases and some serine kinases can also regulate the STAT3 activity. Recently, studies found that GPCRs and TLRs are involved in the regulation of STAT3. Cadherin engagement accompanied with the high level of Rac1/Cdc42 also dramatically regulates STAT3 through activating the NF-κB signal pathway. SOCS inhibits STAT3 signaling via blockade of upstream signaling through interactions with gp130 and JAK family members. Various miRNAs either restrict or enhance STAT3 signaling. PTPases dephosphorylate STAT3 and prevents dimer formation. PIAS proteins directly compete with STAT3 for either binding opportunities with the activating receptor or for dimerization and translocation into the nucleus.

Possible Homo sapiens genes, matched automatically to the figure's text: SRC, RAC1, CDC42, STAT3
